Regulation of PD-L1(CD274) expression

Organism: Homo sapiens
Source: Reactome R-HSA-9909648

Parent pathway: PD-1 signaling
Sub-pathways:
- Regulation of PD-L1(CD274) transcription
- Regulation of PD-L1(CD274) Post-translational modification
- Regulation of PD-L1(CD274) translation

The PD-L1(CD274)/PD1 pathways play a pivotal role in the regulation of normal T cell function as well in diseases like Cancer. It is a major co-inhibitory checkpoint signalling that regulates T cell activities and maintains immune homeostasis thus preventing autoimmunity in normal physiology (Cha et al., 2019) and this same machinery is hijacked in disease like cancer to evade T-cells immunity against cancer cells (Ju et al., 2020, Zhou et al., 2023). Under normal physiological conditions, PDL-1 (CD274) binds with its receptor PD1 and inhibits TCR and costimulatory signalling, thus inhibiting T cell activation (Arasanz et al. 2017, Riley et al.,2009, Sharpe et al., 2018). This regulation helps in the maintenance of immune tolerance. PDL1 (CD274) is normally expressed by antigen presenting cells APCs but it's also found to be expressed by non-immune cells like cancer cells (Cha et al., 2019, Chen et al., 2016. Expression of PDL1 is highly up regulated in cancers to evade the immune response by T cells thus making it a critical target for cancer treatment which leads to rapid FDA approval of drugs targeting PDL1/PD1 pathway (Ju et al., 2020, Yamaguchi et al. 2023, Wu et al.,2021). Expression of PDL1 is tightly controlled at epigenetics, transcriptional, translational and post translational level in normal condition but cancer cells utilise this regulation to induce PDL1 expression on its surface. (Cha et al., 2019, Ju et al, 2020, Zhou et al, 2023).
Evidence (PubMed): 28990585, 31668929, 26681673, 32064150, 35132224, 28881701, 37228770, 19426218

Members (sub-pathways included) (181): 10090, 7335, 9758, ADRM1, AGO1, AGO2, AGO3, AGO4, ASH2L, ATF3, B3GNT3, BRD4, BTRC, CCND1, CD274, CDK4, COPS5, CREBBP, CSNK2A1, CSNK2A2, CSNK2B, CTNNB1, CUL1, CUL3, DAD1, DDOST, DERL1, DERL2, DERL3, DPY30, EED, EP300, EPAS1, ERLEC1, ERLIN1, ERLIN2, EZH2, FOS, FOSB, GSK3B, H2AB1, H2AC14, H2AC18, H2AC20, H2AC4, H2AC6, H2AC7, H2AJ, H2AX, H2AZ2, H2BC1, H2BC11, H2BC12, H2BC12L, H2BC13, H2BC14, H2BC15, H2BC17, H2BC21, H2BC26, H2BC3, H2BC4, H2BC5, H2BC9, H3-3A, H3C1, H3C15, H4C1, HIF1A, IRF1, JAK1, JUN, JUND, KMT2A, KMT2C, LEF1, MAGT1, MIB2, MIR138-1, MIR140, MIR142, MIR148A, MIR152, MIR200B, MIR200C, MIR340, MIR34A, MIR34B, MIR34C, MIR424, MIR429, MIR93, MIRLET7A1, MOV10, MYC, MYCN, NEK2, NFE2L2, NFKB1, NFKB2, OS9, OST4, OSTC, PDCD1, PDCD1LG2, PRKAA1, PRKAA2, PRKAB1, PRKAB2, PRKAG1, PRKAG2, PRKAG3, PSMA1, PSMA2, PSMA3, PSMA4, PSMA5, PSMA6, PSMA7, PSMB1, PSMB2, PSMB3, PSMB4, PSMB5, PSMB6, PSMB7, PSMC1, PSMC2, PSMC3, PSMC4, PSMC5, PSMC6, PSMD1, PSMD11, PSMD12, PSMD13, PSMD14, PSMD2, PSMD3, PSMD6, PSMD7, PSMD8, RBBP4, RBBP5, RBBP7, RBX1, RELA, RNF185, RNF5, RPN1, RPN2, RPS27A, SEL1L, SEM1, SKP1, SPOP, STAT1, STAT3, STT3A, STT3B, SUZ12, TCF7, TCF7L1, TCF7L2, TEAD1, TEAD2, TEAD3, TEAD4, TMEM258, TNRC6A, TNRC6B, TNRC6C, TUSC3, UBA52, UBB, UBC, VCP, WDR5, WWTR1, YAP1, YWHAG